myb (ZFIN:ZDB-GENE-991110-14)
Organism: Danio rerio
Type: Gene Ontology causal activity model

Annotated activities:
- myb has DNA-binding transcription factor activity, RNA polymerase II-specific [genetic interaction: PMID 27268086]
- myb acts causally upstream of or within chordate embryonic development [genetic interaction: PMID 18667440]
- myb acts causally upstream of or within definitive hemopoiesis [mutant phenotype: PMID 20823231]
- myb acts causally upstream of or within regulation of neutrophil differentiation [mutant phenotype: PMID 27268086]
- myb acts causally upstream of or within hematopoietic stem cell migration [genetic interaction: PMID 21856868]
- myb acts causally upstream of or within cilium assembly [genetic interaction: PMID 23698347]
- myb acts causally upstream of or within eye development [mutant phenotype: PMID 18667440]
- myb has protein binding; input cebp1 [physical interaction: PMID 27268086]
Other statements:
- myb (located in chromatin) [direct assay: PMID 27268086]